RHEA:17337: catechol 2,3-dioxygenase

Enzyme classification: EC 1.13.11.2, catechol 2,3-dioxygenase
Equation: catechol + O2 = (2Z,4E)-2-hydroxy-6-oxohexa-2,4-dienoate + H(+)
Left side:
- catechol: CHEBI:18135; formula C6H6O2, charge 0; SMILES Oc1ccccc1O
- O2 [dioxygen]: CHEBI:15379; formula O2, charge 0; SMILES O=O
Right side:
- (2Z,4E)-2-hydroxy-6-oxohexa-2,4-dienoate: CHEBI:71198; formula C6H5O4, charge -1; SMILES O=C/C=C/C=C(\O)C(=O)[O-]
- H(+) [hydron]: CHEBI:15378; formula H, charge 1; SMILES [H+]
Reaction SMILES (left to right): OC1=C(O)C=CC=C1.O=O>>[H]C(=O)/C=C/C=C(\O)C(=O)[O-].[H+]
Status: approved, chemically balanced.
Gene Ontology function: GO:0018577 catechol 2,3-dioxygenase activity
Cross-references: MetaCyc CATECHOL-23-DIOXYGENASE-RXN; KEGG R00816

Enzymes curated in Swiss-Prot (9 proteins, 7 organisms):
- Bacillus subtilis (strain 168): catE, Catechol-2,3-dioxygenase (P54721; experimental; PMID:16872404)
- Cupriavidus necator (Alcaligenes eutrophus) (Ralstonia eutropha): mcpII, Metapyrocatechase 2 (P17296)
- Geobacillus stearothermophilus (Bacillus stearothermophilus): pheB, Metapyrocatechase (P31003)
- Pseudomonas aeruginosa: bztE, Metapyrocatechase (P27887)
- Pseudomonas putida (Arthrobacter siderocapsulatus): xylE, Metapyrocatechase (P06622); nahH, Metapyrocatechase (P08127); xylE, Metapyrocatechase (Q04285)
- Pseudomonas sp. (strain CF600): dmpB, Metapyrocatechase (P17262)
- Rhodococcus rhodochrous: catA, Metapyrocatechase (Q53034)

Literature: PMID:8002948, PMID:13757654, PMID:6826545, PMID:8075807, PMID:14087325
